Molecular mechanisms of phase separation in TGFB, NFKB, and JAK-STAT pathway
Emerging regulatory mechanisms and functions of biomolecular condensates: implications for therapeutic targets. Soyoung Jeon, et al. Signal Transduct Target Ther. 2025;10(NA). PMC11701242, F6

Molecular mechanisms of phase separation in TGF-β, NF-κB, and JAK-STAT pathway. a Phase separation in regulation of TGF-β signaling pathway: In canonical TGF-β signaling, in response to the secretion signal peptide, Smad transducer proteins (SMAD2/3) are phosphorylated by type I receptor kinase and translocate to the nucleus with the SMAD4 to regulate transcriptional responses. SMAD2/3-SMAD4 complex facilitates the DNA binding and activates the TGF-β signal. SFPQ LLPS isolated SMAD4 from the SMAD2/3 complex and impeded SMAD-dependent gene expression. SFPQ recruits TDP-43 and FUS to the SMAD4, triggering the formation of paraspeckles and transcriptional regulation. Transcriptional condensates formed by signaling factors β-catenin, STAT3, and SMAD3 selectively engage with super-enhancer-associated genes, thereby driving cell-type-specific responses, while also interfering with TGF-β signaling. b NEMO Phase Separation in regulation of NF-κB signaling pathway: Upon cytokine activation, such as TNF, NEMO plays a crucial role in connecting NF-κB signaling pathways. NEMO recruits components of the IκB kinase (IKKα and IKKβ) and polyubiquitin chains, facilitating the phosphorylation of IKKβ by TAK1. This leads to autophosphorylation of IκB and subsequent degradation, allowing NF-κB dimers like p50 and p60/c-Rel to rapidly translocate to the nucleus and activate NF-κB signaling. c CNF1 phase separation and M1 macrophage polarization via JAK/STAT signaling: Bacterial toxin CNF1, produced during bacterial infections, forms condensates around cytokine receptors even without external stimuli. CNF1 directly binds to JAK1/2, significantly enhancing their phosphorylation. This activation subsequently induces phosphorylation and dimerization of STAT1. As a result, CNF1 promotes M1 macrophage polarization and contributes to inflammatory dysregulation through the JAK/STAT signaling pathway

Candidate Homo sapiens genes, from OCR of the figure and alias matching: TNF, SMAD2, SMAD3, SMAD4, SFPQ, CTNNB1, STAT3
